Pathway figure: Oncogenic and tumor suppressive signaling involving Dmp1 and Arf
Paper: Aberrant Expression of p14ARF in Human Cancers: A New Biomarker?. Kazushi Inoue, et al. Tumor Microenviron. 2018 Apr-Jun;1(2):37-44. PMC6364748, Figure 2
Possible Homo sapiens genes, matched automatically to the figure's text: CDK4, CCND1, MYC, TWIST1, BMI1, TBX2, TBX3, EZH2, PTEN, JUN, TNF, YY1, MDM2, ATM

Caption: Positive input signals for Arf have been shown in red (our own research) or pink (research from other labs). Conversely, negative signals have been shown in black. The output signals for Arf, Mdm2, and p53 are shown in striped arrows. Arf is induced by potentially oncogenic signals stemming from overexpression of oncogenes such as c-Myc, E2F1, and activated Ras, which quenches inappropriate mitogenic signaling by diverting incipient cancer cells to undergo p53-dependent growth arrest or cell death. Positive input signals for Arf have been shown in red arrows. Conversely, negative signals for Arf have been shown in black. The output signals for Arf, Mdm2, and p53 are shown in striped arrows.Dmp1α transactivates the Arf promoter in response to oncogenic stresses, and physically interacts with p53 to neutralize all activities of Mdm2 to activate the p53 pathway in response to DNA damage (–). Both Dmp1−/− and Dmp1+/− mice show hypersensitivity to develop tumors in response to carcinogen or γ-irradiation (, ). D-type cyclins inhibit Dmp1’s activity in a Cdk-independent fashion in promoters lacking E2F sites; however, it cooperates with Dmp1α to activate the Ink4a and Arf promoters to eliminate incipient tumor cells (, ). The Dmp1 promoter is activated by the oncogenic Ras-Raf-Mek-Erk-Jun and HER2-Pi3k-Akt-NF-κB pathways, and thus Ras or HER2-driven carcinogenesis is accelerated in Dmp1-deficient mice (, , ). The human DMP1 locus generates three splice variants, namely DMP1α, β, and γ with antagonizing activity between DMP1α and β (). DMP1β and γ transcripts have not been reported in mice. Dmp1α physically interacts with the epigenetic modifier YY1 that affects EZH2 activity. YY1 binds to HDM2 and Dmp1α to accelerate HDM2-mediated polyubiquitination of p53. Our study shows that Dmp1α physically interacts with p53 through p53’s carboxyl-terminal and Dmp1’s DNA-binding domain (). Dmp1α antagonized p53’s ubiquitination by HDM2 both in vitro and in cell and restored p53’s nuclear localization that had been lost with HDM2 expression (); Dmp1 also stabilized p53 binding to transcriptional target genes (). Dmp1α-p53 interaction increases the levels of p53 independent of Dmp1’s DNA-binding, and hence both p21Cip1 and Bbc3 promoters were synergistically activated by co-expression of Dmp1α and p53 in p53−/−; Arf−/− cells (). In accordance, the induction of p21Cip1 and Bbc3 by genotoxic drug treatment was more seriously affected in Dmp1−/− and p53−/− tissues than in Arf−/− (). In summary, Dmp1α stimulates the p53 pathway by direct transactivation of the Arf promoter in response to oncogenic stresses (, , , ) and direct physical interaction with p53 in DNA damage response (DDR; , ).Mekk1 is activated by a variety of oxidative stress signaling, such as dsDNA breaks, UV, cytokines, osmotic stress, and oncogenes. Activation of MEKK1 by c-Abl in DDR has been reported. MEKK1 is cleaved by caspase 3 following DNA damage to generate ΔMEKK1, which increases the Dmp1α protein by phosphorylation. Loss of PTEN is found in 70 % of advanced prostate cancer (PCa), resulting in activation of the Pi3k-Akt pathway that promotes survival by inhibiting apoptosis and causing genomic instability. The tumor suppressor Pten accelerates the conversion of Pip3 to Pip2, and thus is a negative regulator of Pi3k signaling pathway. In PCa, loss of PTEN drives cell cycle arrest and senescence as a tumor suppressive mechanism mediated by upregulation of p53 expression. Accumulating studies show that RNA splicing is affected by DDR, and also roles of YY1 and PTEN in DDR. There are feed forward/back regulations between p53 and Mdm2, p53 and Arf, and p53 and Dmp1. In addition, Arf negatively regulates Mdm2, and Mdm2 negatively regulates p53 as published.
